Organism: Nostoc sp. PCC 7120
Source: RegPrecise 3
Regulator type: Transcription factor
Regulation mode: repressor (activator)
Size: 18 genes in 12 operons
Method: comparative genomics reconstruction; positions are relative to the first gene's start codon

Regulated operons:
Operon pstS-pstC-pstA-pstB
  Site: TTTTATCT-(3)-CTTTTATT-(3)-CTTTTTTT at -324 (score 8)
  pstS (all4575): Phosphate ABC transporter, substrate-binding protein
  pstC (all4574): Phosphate ABC transporter, transmembrane protein 1
  pstA (all4573): Phosphate ABC transporter, transmembrane protein 2
  pstB (all4572): Phosphate ABC transporter, ATP-binding protein
Operon pstS-pstC-pstA
  Site: CTTAACTT-(3)-GTTTACCT-(3)-CTTAACTT at -105 (score 10.8)
  pstS (all0911): Phosphate ABC transporter, substrate-binding protein
  pstC (all0910): Phosphate ABC transporter, transmembrane protein 1
  pstA (all0909): Phosphate ABC transporter, transmembrane protein 2
Operon purF
  Site: TTTAATAT-(3)-GTTAAAGA-(3)-GTTAAGAC at -119 (score 7.7)
  purF (all3651): Amidophosphoribosyltransferase (EC 2.4.2.14)
Operon phoA1
  Site: GTTAACCT-(3)-TTTATATT-(3)-CTTAACTT at -229 (score 10.4)
  phoA1 (alr5291): Alkaline phosphatase
Operon fbp
  Site: CGTAAACT-(3)-GATTTCTT-(3)-TTTATCTA at -136 (score 7)
  fbp (all4021): Fructose 1,6-bisphosphatase I (EC 3.1.3.11)
Operon SYNPCC7002_A2263
  Site: GTAAAACT-(3)-TTTATTTA-(3)-CTTAATTT at -329 (score 8.7)
  SYNPCC7002_A2263 (alr5259): Conserved hypothetical protein
Operon rsbU
  Site: ATTTATTA-(3)-GTCAATCT-(3)-ATTAACCC at -49 (score 7.5)
  rsbU (all1758): Protein serine/threonine phosphatase
Operon rpaA
  Site: TTTATGTT-(3)-TTTAAAAT-(3)-TTTTATAA at -101 (score 7.3)
  rpaA (all0129): Transcription regulator, OmpR family
Operon alr4975-phoD
  Site: ATTAATTA-(3)-TGTTACCT-(3)-ATTTATAT at -10 (score 7.6)
  alr4975: ABC-type transport system, ATP-binding protein
  phoD (alr4976): Phosphodiesterase/alkaline phosphatase D
Operon phoD
  Site: ATTAACCT-(3)-CTTAGTCA-(3)-ATTAATTT at -275 (score 9.6)
  phoD (alr2234): Phosphodiesterase/alkaline phosphatase D
Operon SYNPCC7002_A0979
  Site: CTTAATTT-(3)-CTTAAGTA-(3)-CTCAAATT at -149 (score 8.6)
  SYNPCC7002_A0979 (all3822): Transcription regulator, OmpR family
Operon phoD
  Site: ATTAACCC-(3)-GATAACTC-(3)-CTTTACTT at -98 (score 9.3)
  phoD (all0207): Phosphodiesterase/alkaline phosphatase D

Regulon: SphR regulon
Biological process: Phosphate metabolism
Effector: Inorganic phosphate
Regulator family: OmpR
Regulator locus tag: all4503
Regulog: SphR - Cyanobacteria
